Vps26b (MGI:MGI:1917656)
Organism: Mus musculus
Type: Gene Ontology causal activity model

Annotated activities:
- Vps26b acts causally upstream of or within cellular response to type II interferon [PMID 19144319]
Other statements:
- Vps26b (located in phagocytic vesicle) [PMID 19144319]